demethylated 7,8-dihydromethanopterin (cpd22810) in ModelSEED biochemistry

formula C28H34N6O16P, charge -3, mass 744.0; SMILES Nc1nc2ncc(CNc3ccc(C[C@H](O)[C@H](O)[C@H](O)CO[C@H]4O[C@H](COP(=O)([O-])O[C@@H](CCC(=O)[O-])C(=O)[O-])[C@@H](O)[C@H]4O)cc3)nc2c(=O)[nH]1; InChIKey HOGXLCQSFFZHQZ-XRWYNGDTSA-K

Synonyms: demethylated H2methanopterin

MetaCyc CPD-10772

Formed in:
- (S)-2-Hydroxyglutarate + 7,8-H2pterin-6-ylmethyl-l-(4-aminophenyl)-1-deoxy-5-[1-alpha -D- ribofuranosyl triphosphate]-D-ribitol <=> PPi + demethylated 7,8-dihydromethanopterin (rxn20805)
Consumed in:
- 2 S-Adenosyl-L-methionine + demethylated 7,8-dihydromethanopterin <=> 2 S-Adenosyl-homocysteine + 7,8-Dihydromethanopterin (rxn20815)